alpha-D-glucose 1-phosphate(2-) (Homo sapiens): relations recorded in HumanCyc
These relations were computed from reaction records, so a cited paper may support only one of the underlying steps.

alpha-D-glucose 1-phosphate(2-) is produced from GDP-alpha-D-glucose(2-).
alpha-D-glucose 1-phosphate(2-) is used to produce 3-phosphonato-D-glycerate(3-); alpha-D-glucose 1,6-bisphosphate(4-).
alpha-D-glucose 1-phosphate(2-) reacts with 3-phosphonato-D-glyceroyl phosphate(4-).